Kinase Inhibitors’ Effects on Innate Immunity in Solid Cancers
Kinase Inhibitors’ Effects on Innate Immunity in Solid Cancers. Chunying Peng, et al. Cancers (Basel). 2021 Nov;13(22):5695. PMC8616517, F3

Rationale of kinase inhibitors and ICI combined therapies. (A) VEGF produced by tumor cells and immune cells creates a tumor-promoting and immunosuppressive environment by impeding DC maturation and T cell infiltration, increasing the recruitment of Tregs, TAMs, and MDSCs. KIs exert immunological effects by either blocking VEFG pathway or depleting/reprogramming the immunosuppressive cells directly. (B) ICI are antibodies against inhibitory pathways that block effective antitumor T cell response, including the PD-1/PD-L1 axis and CTLA-4. The rationale of the combined therapy is predicated on relief of immunosuppression within TME by KIs and re-activating T cell response by ICI. Abbreviations: CTLA-4, cytotoxic T-lymphocyte-associated protein 4; ICI, immune checkpoint inhibitors; KIs, kinase inhibitors; MDSCs, myeloid derived suppressor cells; PD-1, programmed cell death protein 1; PD-L1, programmed death-ligand 1; TAM, tumor-associated macrophages; Tregs, regulatory T cells. Created with BioRender.com.

Text mining of the figure suggests these Homo sapiens genes: CD28, APC, TAM
Text mining of the figure suggests these Mus musculus genes: Idc, Cd28, Apc
